Kinetic measurements of one enzymatic reaction (part 1 of 2)
Clostridium perfringens: exo-alpha-sialidase (EC 3.2.1.18), nanH (P10481). Source: Prenylated pterocarpans as bacterial neuraminidase inhibitors (PMID 20363636).
  - forward direction; inhibited by Demethylmedicarpin; rate law Noncompetitive inhibition; pH 5, 37 °C; concentration(2'-(4-Methylumbelliferyl)-alpha-D-N-acetylneuraminic acid) 0.001 M, Ki(Demethylmedicarpin) 3.83e-06 ± 3e-07 M, IC50(Demethylmedicarpin) 6.39e-06 ± 4e-07 M
  - forward direction; inhibited by Neorautenol; rate law Noncompetitive inhibition; pH 5, 37 °C; concentration(2'-(4-Methylumbelliferyl)-alpha-D-N-acetylneuraminic acid) 0.001 M, Ki(Neorautenol) 2.174e-05 ± 2.14e-06 M, IC50(Neorautenol) 1.982e-05 ± 8.8e-07 M
  - forward direction; inhibited by Isoneorautenol C; rate law Noncompetitive inhibition; pH 5, 37 °C; IC50(Isoneorautenol C) 1.412e-05 ± 1.9e-07 M, concentration(2'-(4-Methylumbelliferyl)-alpha-D-N-acetylneuraminic acid) 0.001 M, Ki(Isoneorautenol C) 1.096e-05 ± 6.2e-07 M
  - forward direction; inhibited by (-)-Phaseollin; rate law Competitive inhibition; pH 5, 37 °C; concentration(2'-(4-Methylumbelliferyl)-alpha-D-N-acetylneuraminic acid) 0.001 M, IC50((-)-Phaseollin) 3.355e-05 ± 2.07e-06 M, Ki((-)-Phaseollin) 4.84e-06 ± 6.8e-07 M
  - forward direction; inhibited by Eryvarin D; rate law Noncompetitive inhibition; pH 5, 37 °C; Ki(Eryvarin D) 2.55e-06 ± 1.1e-07 M, IC50(Eryvarin D) 2.09e-06 ± 8e-08 M, concentration(2'-(4-Methylumbelliferyl)-alpha-D-N-acetylneuraminic acid) 0.001 M
  - forward direction; inhibited by Erythribyssin O; rate law Noncompetitive inhibition; pH 5, 37 °C; Ki(Erythribyssin O) 1.21e-06 ± 2.2e-07 M, IC50(Erythribyssin O) 1.32e-06 ± 1.6e-07 M, concentration(2'-(4-Methylumbelliferyl)-alpha-D-N-acetylneuraminic acid) 0.001 M
  - forward direction; inhibited by Calopocarpin; rate law Noncompetitive inhibition; pH 5, 37 °C; Ki(Calopocarpin) 2.09e-06 ± 1.5e-07 M, concentration(2'-(4-Methylumbelliferyl)-alpha-D-N-acetylneuraminic acid) 0.001 M, IC50(Calopocarpin) 1.57e-06 ± 6e-08 M
  - forward direction; inhibited by Erythribyssin L; rate law Noncompetitive inhibition; pH 5, 37 °C; concentration(2'-(4-Methylumbelliferyl)-alpha-D-N-acetylneuraminic acid) 0.001 M, Ki(Erythribyssin L) 4.13e-06 ± 8.6e-07 M, IC50(Erythribyssin L) 2.79e-06 ± 3.3e-07 M
  - forward direction; inhibited by Erysubin D; rate law Competitive inhibition; pH 5, 37 °C; concentration(2'-(4-Methylumbelliferyl)-alpha-D-N-acetylneuraminic acid) 0.001 M, IC50(Erysubin D) 2.639e-05 ± 1.94e-06 M, Ki(Erysubin D) 1.52e-05 ± 1.27e-06 M
  - forward direction; inhibited by Erysubin E; rate law Noncompetitive inhibition; pH 5, 37 °C; IC50(Erysubin E) 1.3e-06 ± 1.2e-07 M, concentration(2'-(4-Methylumbelliferyl)-alpha-D-N-acetylneuraminic acid) 0.001 M, Ki(Erysubin E) 2.4e-07 ± 1e-08 M
  - forward direction; inhibited by Erythribyssin D
  - forward direction; inhibited by Erythribyssin M
  - forward direction; inhibited by Cristacarpin; rate law Noncompetitive inhibition; pH 5, 37 °C; IC50(Cristacarpin) 2.28e-06 ± 3.1e-07 M, Ki(Cristacarpin) 3.1e-07 ± 5e-08 M, concentration(2'-(4-Methylumbelliferyl)-alpha-D-N-acetylneuraminic acid) 0.001 M
  - forward direction; inhibited by Sophorapterocarpan A; rate law Noncompetitive inhibition; pH 5, 37 °C; concentration(2'-(4-Methylumbelliferyl)-alpha-D-N-acetylneuraminic acid) 0.001 M, Ki(Sophorapterocarpan A) 1.78e-06 ± 2.8e-07 M, IC50(Sophorapterocarpan A) 2.01e-06 ± 1.6e-07 M
  - forward direction; inhibited by Erystagallin A; rate law Noncompetitive inhibition; pH 5, 37 °C; IC50(Erystagallin A) 2.04e-06 ± 8e-08 M, concentration(2'-(4-Methylumbelliferyl)-alpha-D-N-acetylneuraminic acid) 0.001 M, Ki(Erystagallin A) 1.8e-06 ± 7e-08 M
  - forward direction; inhibited by Quercetin
Clostridium perfringens: exo-alpha-sialidase (EC 3.2.1.18), nanH (P10481). Source: Xanthones with neuraminidase inhibitory activity from the seedcases of Garcinia mangostana (PMID 20696581).
  - forward direction; inhibited by beta-Mangostin; rate law Competitive inhibition; pH 5, 37 °C; concentration(unknown compound) 3.333e-07 katal l^-1, concentration(beta-Mangostin) 0 to 0.0001 M, IC50(beta-Mangostin) 6.07e-05 ± 1.5e-06 M, concentration(2'-(4-Methylumbelliferyl)-alpha-D-N-acetylneuraminic acid) 0.000125 M, Ki(beta-Mangostin) 2.49e-05 M
  - forward direction; inhibited by 9-Hydroxycalabaxanthone; rate law Competitive inhibition; pH 5, 37 °C; concentration(unknown compound) 3.333e-07 katal l^-1, Ki(9-Hydroxycalabaxanthone) 5.9e-06 M, IC50(9-Hydroxycalabaxanthone) 2.01e-05 ± 1.1e-06 M, concentration(9-Hydroxycalabaxanthone) 0 to 0.0001 M, concentration(2'-(4-Methylumbelliferyl)-alpha-D-N-acetylneuraminic acid) 0.000125 M
  - forward direction; inhibited by Mangostanol; rate law Competitive inhibition; pH 5, 37 °C; concentration(Mangostanol) 0 to 0.0001 M, IC50(Mangostanol) 2.15e-05 ± 4e-07 M, concentration(unknown compound) 3.333e-07 katal l^-1, Ki(Mangostanol) 6.5e-06 M, concentration(2'-(4-Methylumbelliferyl)-alpha-D-N-acetylneuraminic acid) 0.000125 M
  - forward direction; inhibited by alpha-Mangostine; rate law Competitive inhibition; pH 5, 37 °C; concentration(2'-(4-Methylumbelliferyl)-alpha-D-N-acetylneuraminic acid) 0.000125 M, concentration(alpha-Mangostine) 0 to 0.0001 M, concentration(unknown compound) 3.333e-07 katal l^-1, IC50(alpha-Mangostine) 1.22e-05 ± 1.2e-06 M, Ki(alpha-Mangostine) 5.8e-06 M
  - forward direction; inhibited by Garcinone D; rate law Competitive inhibition; pH 5, 37 °C; IC50(Garcinone D) 5.7e-06 ± 8e-07 M, concentration(Garcinone D) 0 to 0.0001 M, concentration(2'-(4-Methylumbelliferyl)-alpha-D-N-acetylneuraminic acid) 0.000125 M, concentration(unknown compound) 3.333e-07 katal l^-1, Ki(Garcinone D) 3.3e-06 M
  - forward direction; inhibited by gamma-Mangostin; rate law Competitive inhibition; pH 5, 37 °C; Ki(gamma-Mangostin) 8e-07 M, IC50(gamma-Mangostin) 2.2e-06 ± 4e-07 M, concentration(unknown compound) 3.333e-07 katal l^-1, concentration(2'-(4-Methylumbelliferyl)-alpha-D-N-acetylneuraminic acid) 0.000125 M, concentration(gamma-Mangostin) 0 to 0.0001 M
  - forward direction; inhibited by Cudraxanthone; rate law Competitive inhibition; pH 5, 37 °C; concentration(Cudraxanthone) 0 to 0.0001 M, IC50(Cudraxanthone) 6.57e-05 ± 2.1e-06 M, Ki(Cudraxanthone) 3.52e-05 M, concentration(2'-(4-Methylumbelliferyl)-alpha-D-N-acetylneuraminic acid) 0.000125 M, concentration(unknown compound) 3.333e-07 katal l^-1
  - forward direction; inhibited by 8-Deoxygartanin; rate law Competitive inhibition; pH 5, 37 °C; concentration(8-Deoxygartanin) 0 to 0.0001 M, IC50(8-Deoxygartanin) 2.92e-05 ± 7e-07 M, concentration(2'-(4-Methylumbelliferyl)-alpha-D-N-acetylneuraminic acid) 0.000125 M, Ki(8-Deoxygartanin) 1.55e-05 M, concentration(unknown compound) 3.333e-07 katal l^-1
  - forward direction; inhibited by Gartanin; rate law Competitive inhibition; pH 5, 37 °C; concentration(Gartanin) 0 to 0.0001 M, concentration(unknown compound) 3.333e-07 katal l^-1, concentration(2'-(4-Methylumbelliferyl)-alpha-D-N-acetylneuraminic acid) 0.000125 M, IC50(Gartanin) 2.9e-06 ± 3e-07 M, Ki(Gartanin) 3.6e-06 M
  - forward direction; inhibited by Smeathxanthone A; rate law Competitive inhibition; pH 5, 37 °C; concentration(unknown compound) 3.333e-07 katal l^-1, IC50(Smeathxanthone A) 2.7e-07 ± 5e-08 M, concentration(2'-(4-Methylumbelliferyl)-alpha-D-N-acetylneuraminic acid) 0.000125 M, concentration(Smeathxanthone A) 0 to 0.0001 M, Ki(Smeathxanthone A) 1.5e-07 M
  - forward direction; inhibited by Mangostenone F; rate law Competitive inhibition; pH 5, 37 °C; concentration(2'-(4-Methylumbelliferyl)-alpha-D-N-acetylneuraminic acid) 0.000125 M, Ki(Mangostenone F) 7.6e-06 M, concentration(unknown compound) 3.333e-07 katal l^-1, IC50(Mangostenone F) 2.48e-05 ± 6e-07 M, concentration(Mangostenone F) 0 to 0.0001 M
  - forward direction; inhibited by Mangostenone G; rate law Competitive inhibition; pH 5, 37 °C; concentration(unknown compound) 3.333e-07 katal l^-1, Ki(Mangostenone G) 6.8e-06 M, concentration(2'-(4-Methylumbelliferyl)-alpha-D-N-acetylneuraminic acid) 0.000125 M, IC50(Mangostenone G) 1.46e-05 ± 8e-07 M, concentration(Mangostenone G) 0 to 0.0001 M
  - forward direction; inhibited by Quercetin
  - forward direction; inhibited by gamma-Mangostin; rate law Slow-binding inhibition; pH 5, 37 °C; concentration(unknown compound) 3.333e-07 katal l^-1, concentration(gamma-Mangostin) 0 to 3e-06 M, Ki(gamma-Mangostin) 7.41e-06 M, rate const. 0.1144 s^-1, rate const. 0.001105 s^-1
  - forward direction; inhibited by Gartanin; rate law Slow-binding inhibition; pH 5, 37 °C; concentration(unknown compound) 3.333e-07 katal l^-1, rate const. 0.006777 s^-1, Ki(Gartanin) 4.367e-07 M, rate const. 1.552e+04 M^-1 s^-1, concentration(Gartanin) 0 to 6e-06 M
  - forward direction; inhibited by Smeathxanthone A; rate law Slow-binding inhibition; pH 5, 37 °C; Ki(Smeathxanthone A) 4.468e-08 M, concentration(Smeathxanthone A) 0 to 2e-06 M, concentration(unknown compound) 3.333e-07 katal l^-1, rate const. 2.294e+04 M^-1 s^-1, rate const. 0.001025 s^-1
Clostridium perfringens: exo-alpha-sialidase (EC 3.2.1.18), nanH (P10481). Source: Potent inhibition of bacterial neuraminidase activity by pterocarpans isolated from the roots of Lespedeza bicolor (PMID 21911291).
  - forward direction; inhibited by Bicolosin A; rate law Noncompetitive inhibition; pH 7.2, 37 °C; concentration(2'-(4-Methylumbelliferyl)-alpha-D-N-acetylneuraminic acid) 8e-05 M, IC50(Bicolosin A) 3.2e-07 M, Ki(Bicolosin A) 1.6e-07 M, concentration(Bicolosin A) 0 to 9.5e-06 M
  - forward direction; inhibited by Bicolosin B; rate law Noncompetitive inhibition; pH 7.2, 37 °C; concentration(Bicolosin B) 0 to 9.5e-06 M, IC50(Bicolosin B) 1.06e-06 M, concentration(2'-(4-Methylumbelliferyl)-alpha-D-N-acetylneuraminic acid) 8e-05 M, Ki(Bicolosin B) 1.2e-06 M
  - forward direction; inhibited by Bicolosin C; rate law Noncompetitive inhibition; pH 7.2, 37 °C; concentration(Bicolosin C) 0 to 9.5e-06 M, Ki(Bicolosin C) 1.6e-07 M, IC50(Bicolosin C) 1.7e-07 M, concentration(2'-(4-Methylumbelliferyl)-alpha-D-N-acetylneuraminic acid) 8e-05 M
  - forward direction; inhibited by Erythrabyssin II; rate law Noncompetitive inhibition; pH 7.2, 37 °C; IC50(Erythrabyssin II) 3.35e-06 M, Ki(Erythrabyssin II) 2.73e-06 M, concentration(Erythrabyssin II) 0 to 9.5e-06 M, concentration(2'-(4-Methylumbelliferyl)-alpha-D-N-acetylneuraminic acid) 8e-05 M
  - forward direction; inhibited by Lespebuergine G4; rate law Noncompetitive inhibition; pH 7.2, 37 °C; concentration(2'-(4-Methylumbelliferyl)-alpha-D-N-acetylneuraminic acid) 8e-05 M, concentration(Lespebuergine G4) 0 to 9.5e-06 M, IC50(Lespebuergine G4) 1.84e-06 M, Ki(Lespebuergine G4) 1.35e-06 M
  - forward direction; inhibited by 1-Methoxyerythrabyssin II
  - forward direction; inhibited by 1-Methoxyerythrabyssin II; rate law Noncompetitive inhibition; pH 7.2, 37 °C; Ki(1-Methoxyerythrabyssin II) 1.1e-07 M, concentration(2'-(4-Methylumbelliferyl)-alpha-D-N-acetylneuraminic acid) 5e-05 to 0.0002 M, concentration(1-Methoxyerythrabyssin II) 0 to 1.81e-07 M
  - forward direction; inhibited by Quercetin
Clostridium perfringens: exo-alpha-sialidase (EC 3.2.1.18), nanH (P10481). Source: The synthesis of 4-methylumbelliferyl alpha-ketoside of N-acetylneuraminic acid and its use in a fluorometric assay for neuraminidase (PMID 6243885).
  - forward direction; rate law Michaelis-Menten; pH 5, 37 °C; concentration(2'-(4-Methylumbelliferyl)-alpha-D-N-acetylneuraminic acid) 0.000125 M, Km(2'-(4-Methylumbelliferyl)-alpha-D-N-acetylneuraminic acid) 0.0001 M
Homo sapiens: exo-alpha-sialidase (EC 3.2.1.18).
  - forward direction; rate law Michaelis-Menten; pH 4, 37 °C; Km(2'-(4-Methylumbelliferyl)-alpha-D-N-acetylneuraminic acid) 0.0003 M, concentration(2'-(4-Methylumbelliferyl)-alpha-D-N-acetylneuraminic acid) 1.9e-05 to 0.00012 M, Vmax 3.611e-08 mol s^-1 g^-1
Homo sapiens: exo-alpha-sialidase (EC 3.2.1.18). Source: Human placental sialidase: partial purification and characterization (PMID 3654592).
  - forward direction; tissue placenta; rate law Michaelis-Menten; pH 4.3, 37 °C; concentration(2'-(4-Methylumbelliferyl)-alpha-D-N-acetylneuraminic acid) 0 to 0.0001 M, Km(2'-(4-Methylumbelliferyl)-alpha-D-N-acetylneuraminic acid) 9.1e-05 M
Homo sapiens: exo-alpha-sialidase (EC 3.2.1.18). Source: Fluorometric assay of neuraminidase with a sodium (4-methylumbelliferyl-alpha-D-N-acetylneuraminate) substrate (PMID 464297).
  - forward direction; tissue fibroblast; pH 4.2, 37 °C; Km(2'-(4-Methylumbelliferyl)-alpha-D-N-acetylneuraminic acid) 0.00013 M, concentration(2'-(4-Methylumbelliferyl)-alpha-D-N-acetylneuraminic acid) 0 to 0.001 M
  - forward direction; tissue leukocyte; pH 4.2, 37 °C; concentration(2'-(4-Methylumbelliferyl)-alpha-D-N-acetylneuraminic acid) 0 to 0.001 M, Km(2'-(4-Methylumbelliferyl)-alpha-D-N-acetylneuraminic acid) 0.00022 M
Homo sapiens: exo-alpha-sialidase (EC 3.2.1.18). Source: Synthesis of 2'-(4-methylumbelliferyl)-alpha-D-N-acetylneuraminic acid and detection of skin fibroblast neuraminidase in normal humans and in sialidosis (PMID 476051).
  - forward direction; tissue skin fibroblast; rate law Michaelis-Menten; pH 4.3, 37 °C; concentration(unknown compound) 2 to 8 mg/ml, concentration(2'-(4-Methylumbelliferyl)-alpha-D-N-acetylneuraminic acid) 0 to 0.003 M, Km(2'-(4-Methylumbelliferyl)-alpha-D-N-acetylneuraminic acid) 0.00013 M, Vmax 1.611e-08 to 3.194e-08 mol s^-1 g^-1
  - forward direction; tissue skin fibroblast
Homo sapiens: exo-alpha-sialidase (EC 3.2.1.18). Source: Neuraminidase activity in the mucolipidoses (types I, II and III) and the cherry-red spot myoclonus syndrome (PMID 574433).
  - forward direction; tissue skin fibroblast; pH 4.2; Km(2'-(4-Methylumbelliferyl)-alpha-D-N-acetylneuraminic acid) 3.1e-05 M, concentration(unknown compound) 0.75 mg/ml, concentration(2'-(4-Methylumbelliferyl)-alpha-D-N-acetylneuraminic acid) 0 to 0.0001 M
  - forward direction; tissue skin fibroblast; pH 4.2; concentration(unknown compound) 0.75 mg/ml, Km(2'-(4-Methylumbelliferyl)-alpha-D-N-acetylneuraminic acid) 4.2e-05 M, concentration(2'-(4-Methylumbelliferyl)-alpha-D-N-acetylneuraminic acid) 0 to 0.0001 M
Homo sapiens: exo-alpha-sialidase (EC 3.2.1.18). Source: Solubilization, stabilization and isoelectric focusing of human liver neuraminidase activity (PMID 6743688).
  - forward direction; tissue liver; rate law Michaelis-Menten; pH 4.6, 37 °C; concentration(2'-(4-Methylumbelliferyl)-alpha-D-N-acetylneuraminic acid) 0.0001 to 0.002 M, Km(2'-(4-Methylumbelliferyl)-alpha-D-N-acetylneuraminic acid) 0.0004 ± 0.0001 M
  - forward direction; tissue liver; rate law Michaelis-Menten; pH 4.6, 37 °C; concentration(2'-(4-Methylumbelliferyl)-alpha-D-N-acetylneuraminic acid) 0.0001 to 0.002 M, Km(2'-(4-Methylumbelliferyl)-alpha-D-N-acetylneuraminic acid) 0.0002 ± 0.0001 M
Homo sapiens: exo-alpha-sialidase (EC 3.2.1.18). Source: Characterization of human placental neuraminidases. Stability, substrate specificity and molecular weight (PMID 7138507).
  - forward direction; tissue placenta; rate law Michaelis-Menten; pH 4.2, 25 °C; concentration(2'-(4-Methylumbelliferyl)-alpha-D-N-acetylneuraminic acid) 8e-05 to 0.004 M, Km(2'-(4-Methylumbelliferyl)-alpha-D-N-acetylneuraminic acid) 0.0001 M
  - forward direction; tissue placenta; rate law Michaelis-Menten; pH 4.2, 25 °C; concentration(2'-(4-Methylumbelliferyl)-alpha-D-N-acetylneuraminic acid) 8e-05 to 0.004 M, Km(2'-(4-Methylumbelliferyl)-alpha-D-N-acetylneuraminic acid) 6e-05 M
  - forward direction; tissue placenta; inhibited by 2-Deoxy-2,3-dehydro-N-acetylneuraminic acid; rate law Competitive inhibition; pH 4.2, 25 °C; Ki(2-Deoxy-2,3-dehydro-N-acetylneuraminic acid) 1.6e-06 M
Homo sapiens: exo-alpha-sialidase (EC 3.2.1.18). Source: Characterization of human liver (4-mythylumbelliferyl-alpha-D-N-acetylneuraminic acid) neuraminidase activity (PMID 7297751).
  - forward direction; tissue liver; rate law Michaelis-Menten; pH 4.6, 37 °C; concentration(2'-(4-Methylumbelliferyl)-alpha-D-N-acetylneuraminic acid) 1e-05 to 0.002 M, Km(2'-(4-Methylumbelliferyl)-alpha-D-N-acetylneuraminic acid) 0.00011 ± 2e-05 M
Homo sapiens: exo-alpha-sialidase (EC 3.2.1.18), NEU4 (Q8WWR8). Source: Limited inhibitory effects of oseltamivir and zanamivir on human sialidases (PMID 18694948).
  - forward direction; inhibited by Zanamivir
  - forward direction; inhibited by 2-Deoxy-2,3-dehydro-N-acetylneuraminic acid
  - forward direction; recombinant; pH 4.6, 37 °C; Km(2'-(4-Methylumbelliferyl)-alpha-D-N-acetylneuraminic acid) 2.03e-05 ± 2.91e-06 M, concentration(2'-(4-Methylumbelliferyl)-alpha-D-N-acetylneuraminic acid) 0 to 0.0004 M
  - forward direction; inhibited by Zanamivir; rate law Competitive inhibition; recombinant; pH 4.6, 37 °C; concentration(2'-(4-Methylumbelliferyl)-alpha-D-N-acetylneuraminic acid) 0 to 0.0004 M, Ki(Zanamivir) 7.45e-05 ± 1.48e-06 M
Homo sapiens: exo-alpha-sialidase (EC 3.2.1.18), NEU1 (Q99519). Source: Limited inhibitory effects of oseltamivir and zanamivir on human sialidases (PMID 18694948).
  - forward direction; inhibited by Zanamivir
  - forward direction; inhibited by 2-Deoxy-2,3-dehydro-N-acetylneuraminic acid
  - forward direction; recombinant; pH 4.6, 37 °C; Km(2'-(4-Methylumbelliferyl)-alpha-D-N-acetylneuraminic acid) 0.001816 ± 0.00049 M, concentration(2'-(4-Methylumbelliferyl)-alpha-D-N-acetylneuraminic acid) 0 to 0.0004 M
  - forward direction; inhibited by Zanamivir; rate law Competitive inhibition; recombinant; pH 4.6, 37 °C; concentration(2'-(4-Methylumbelliferyl)-alpha-D-N-acetylneuraminic acid) 0 to 0.0004 M, Ki(Zanamivir) 0.001121 ± 0.00025 M
Homo sapiens: exo-alpha-sialidase (EC 3.2.1.18), NEU1 (Q99519). Source: The synthesis of 4-methylumbelliferyl alpha-ketoside of N-acetylneuraminic acid and its use in a fluorometric assay for neuraminidase (PMID 6243885).
  - forward direction; tissue fibroblast; rate law Michaelis-Menten; pH 4.4, 37 °C; concentration(unknown compound) 1.552 mg/ml, Km(2'-(4-Methylumbelliferyl)-alpha-D-N-acetylneuraminic acid) 0.0003 M, concentration(2'-(4-Methylumbelliferyl)-alpha-D-N-acetylneuraminic acid) 0.0034 M
Homo sapiens: exo-alpha-sialidase (EC 3.2.1.18), NEU1 (Q99519). Source: Km defect in neuraminidase of dysmorphic type sialidosis with and without beta-galactosidase deficiency (PMID 6811161).
  - forward direction; tissue skin fibroblast; rate law Michaelis-Menten; pH 4.3, 37 °C; specific enz. activity 8e-10 mol s^-1 g^-1, Km(2'-(4-Methylumbelliferyl)-alpha-D-N-acetylneuraminic acid) 0.000154 M
  - forward direction; tissue skin fibroblast; rate law Michaelis-Menten; pH 4.3, 37 °C; specific enz. activity 8.667e-10 mol s^-1 g^-1, Km(2'-(4-Methylumbelliferyl)-alpha-D-N-acetylneuraminic acid) 0.000144 M
  - forward direction; tissue skin fibroblast; rate law Michaelis-Menten; pH 4.3, 37 °C; specific enz. activity 5.944e-10 mol s^-1 g^-1, Km(2'-(4-Methylumbelliferyl)-alpha-D-N-acetylneuraminic acid) 0.000148 M
  - forward direction; tissue skin fibroblast; rate law Michaelis-Menten; pH 4.3, 37 °C; specific enz. activity 1.125e-09 mol s^-1 g^-1, Km(2'-(4-Methylumbelliferyl)-alpha-D-N-acetylneuraminic acid) 0.00101 M
  - forward direction; tissue skin fibroblast; rate law Michaelis-Menten; pH 4.3, 37 °C; Km(2'-(4-Methylumbelliferyl)-alpha-D-N-acetylneuraminic acid) 0.00105 M, specific enz. activity 7.806e-10 mol s^-1 g^-1
  - forward direction; tissue skin fibroblast; rate law Michaelis-Menten; pH 4.3, 37 °C; Km(2'-(4-Methylumbelliferyl)-alpha-D-N-acetylneuraminic acid) 0.00119 M, specific enz. activity 1.472e-10 mol s^-1 g^-1
  - forward direction; tissue skin fibroblast; rate law Michaelis-Menten; pH 4.3, 37 °C; specific enz. activity 6.111e-11 mol s^-1 g^-1, Km(2'-(4-Methylumbelliferyl)-alpha-D-N-acetylneuraminic acid) 0.00148 M
  - forward direction; tissue skin fibroblast; rate law Michaelis-Menten; pH 4.3, 37 °C; Km(2'-(4-Methylumbelliferyl)-alpha-D-N-acetylneuraminic acid) 0.00112 M, specific enz. activity 6.944e-11 mol s^-1 g^-1
  - forward direction; tissue skin fibroblast; rate law Michaelis-Menten; pH 4.3, 37 °C; Km(2'-(4-Methylumbelliferyl)-alpha-D-N-acetylneuraminic acid) 0.000151 M, specific enz. activity 6.111e-11 mol s^-1 g^-1
  - forward direction; tissue skin fibroblast
  - forward direction; tissue skin fibroblast; rate law Michaelis-Menten; pH 4.3, 37 °C; specific enz. activity 1.206e-09 mol s^-1 g^-1, Km(2'-(4-Methylumbelliferyl)-alpha-D-N-acetylneuraminic acid) 0.000129 M
  - forward direction; tissue skin fibroblast; rate law Michaelis-Menten; pH 4.3, 37 °C; Km(2'-(4-Methylumbelliferyl)-alpha-D-N-acetylneuraminic acid) 0.000123 M, specific enz. activity 7.806e-10 mol s^-1 g^-1
  - forward direction; tissue skin fibroblast; rate law Michaelis-Menten; pH 4.3, 37 °C; specific enz. activity 6.667e-10 mol s^-1 g^-1, Km(2'-(4-Methylumbelliferyl)-alpha-D-N-acetylneuraminic acid) 0.000149 M
  - forward direction; tissue skin fibroblast; rate law Michaelis-Menten; pH 4.3, 37 °C; Km(2'-(4-Methylumbelliferyl)-alpha-D-N-acetylneuraminic acid) 0.000152 M, specific enz. activity 8.528e-09 mol s^-1 g^-1
  - forward direction; tissue skin fibroblast; rate law Michaelis-Menten; pH 4.3, 37 °C; specific enz. activity 9.028e-09 mol s^-1 g^-1, Km(2'-(4-Methylumbelliferyl)-alpha-D-N-acetylneuraminic acid) 0.000151 M
  - forward direction; tissue skin fibroblast; rate law Michaelis-Menten; pH 4.3, 37 °C; Km(2'-(4-Methylumbelliferyl)-alpha-D-N-acetylneuraminic acid) 0.000143 M, specific enz. activity 1.131e-08 mol s^-1 g^-1
  - forward direction; tissue skin fibroblast; rate law Michaelis-Menten; pH 4.3, 37 °C; specific enz. activity 8.861e-09 mol s^-1 g^-1, Km(2'-(4-Methylumbelliferyl)-alpha-D-N-acetylneuraminic acid) 0.000137 M
  - forward direction; tissue skin fibroblast; rate law Michaelis-Menten; pH 4.3, 37 °C; specific enz. activity 1.006e-08 ± 1.333e-09 mol s^-1 g^-1, Km(2'-(4-Methylumbelliferyl)-alpha-D-N-acetylneuraminic acid) 0.000136 ± 1.4e-05 M
  - forward direction; tissue skin fibroblast; rate law Product inhibition; pH 4.3, 37 °C; Ki(N-Acetylneuraminate) 0.00106 M
  - forward direction; tissue skin fibroblast; rate law Product inhibition; pH 4.3, 37 °C; Ki(N-Acetylneuraminate) 0.000912 M
  - forward direction; tissue skin fibroblast; rate law Product inhibition; pH 4.3, 37 °C; Ki(N-Acetylneuraminate) 0.00102 M
  - forward direction; tissue skin fibroblast; rate law Product inhibition; pH 4.3, 37 °C; Ki(N-Acetylneuraminate) 0.0105 M
  - forward direction; tissue skin fibroblast; rate law Product inhibition; pH 4.3, 37 °C; Ki(N-Acetylneuraminate) 0.00644 M
  - forward direction; tissue skin fibroblast; rate law Product inhibition; pH 4.3, 37 °C; Ki(N-Acetylneuraminate) 0.013 M
  - forward direction; tissue skin fibroblast; rate law Product inhibition; pH 4.3, 37 °C; Ki(N-Acetylneuraminate) 0.000895 ± 0.00012 M
  - forward direction; tissue skin fibroblast; inhibited by Colominic acid(non-reducing N- or O-acylneuraminyl residue); rate law Inhibition; pH 4.3, 37 °C; Ki(Colominic acid(non-reducing N- or O-acylneuraminyl residue)) 6.95e-05 M
  - forward direction; tissue skin fibroblast; inhibited by Colominic acid(non-reducing N- or O-acylneuraminyl residue); rate law Inhibition; pH 4.3, 37 °C; Ki(Colominic acid(non-reducing N- or O-acylneuraminyl residue)) 5.75e-05 M
  - forward direction; tissue skin fibroblast; inhibited by Colominic acid(non-reducing N- or O-acylneuraminyl residue); rate law Inhibition; pH 4.3, 37 °C; Ki(Colominic acid(non-reducing N- or O-acylneuraminyl residue)) 6.05e-05 M
  - forward direction; tissue skin fibroblast; inhibited by Colominic acid(non-reducing N- or O-acylneuraminyl residue); rate law Inhibition; pH 4.3, 37 °C; Ki(Colominic acid(non-reducing N- or O-acylneuraminyl residue)) 0.000467 M
  - forward direction; tissue skin fibroblast; inhibited by Colominic acid(non-reducing N- or O-acylneuraminyl residue); rate law Inhibition; pH 4.3, 37 °C; Ki(Colominic acid(non-reducing N- or O-acylneuraminyl residue)) 0.00048 M
  - forward direction; tissue skin fibroblast; inhibited by Colominic acid(non-reducing N- or O-acylneuraminyl residue); rate law Inhibition; pH 4.3, 37 °C; Ki(Colominic acid(non-reducing N- or O-acylneuraminyl residue)) 0.000765 M
  - forward direction; tissue skin fibroblast; inhibited by Colominic acid(non-reducing N- or O-acylneuraminyl residue); rate law Inhibition; pH 4.3, 37 °C; Ki(Colominic acid(non-reducing N- or O-acylneuraminyl residue)) 6.77e-05 ± 9.8e-06 M
Homo sapiens: exo-alpha-sialidase (EC 3.2.1.18), NEU3 (Q9UQ49). Source: Identification and expression of NEU3, a novel human sialidase associated to the plasma membrane (PMID 10861246).
  - forward direction; recombinant; pH 3.8, 37 °C; concentration(unknown compound) 0.25 mg/ml, Km(2'-(4-Methylumbelliferyl)-alpha-D-N-acetylneuraminic acid) 0.000143 M, concentration(2'-(4-Methylumbelliferyl)-alpha-D-N-acetylneuraminic acid) 2e-05 to 0.0006 M, Vmax 1.267e-07 mol s^-1 g^-1
Homo sapiens: exo-alpha-sialidase (EC 3.2.1.18), NEU3 (Q9UQ49). Source: Insight into substrate recognition and catalysis by the human neuraminidase 3 (NEU3) through molecular modeling and site-directed mutagenesis (PMID 20511247).
  - forward direction; rate law Michaelis-Menten; recombinant; pH 5, 37 °C; concentration(2'-(4-Methylumbelliferyl)-alpha-D-N-acetylneuraminic acid) 2.5e-05 to 0.0003 M, Km(2'-(4-Methylumbelliferyl)-alpha-D-N-acetylneuraminic acid) 4.5e-05 ± 3e-06 M, kcat 0.006389 ± 0.0002778 s^-1, Vmax 9.334e-08 ± 1.667e-09 katal s^-1, concentration(unknown compound) 8.3e-07 M
  - forward direction
  - forward direction; inhibited by 2-Deoxy-2,3-dehydro-N-acetylneuraminic acid
Homo sapiens: exo-alpha-sialidase (EC 3.2.1.18), NEU3 (Q9UQ49). Source: Substrate recognition of the membrane-associated sialidase NEU3 requires a hydrophobic aglycone (PMID 21675735).
  - forward direction; rate law Michaelis-Menten; recombinant; pH 5, 37 °C; concentration(unknown compound) 8.3e-07 M, concentration(2'-(4-Methylumbelliferyl)-alpha-D-N-acetylneuraminic acid) 2.5e-05 to 0.0003 M, Km(2'-(4-Methylumbelliferyl)-alpha-D-N-acetylneuraminic acid) 3.9e-05 ± 7e-06 M, Vmax 4.05e-09 ± 1.8e-10 M s^-1
Homo sapiens: exo-alpha-sialidase (EC 3.2.1.18), NEU2 (Q9Y3R4). Source: Properties of recombinant human cytosolic sialidase HsNEU2. The enzyme hydrolyzes monomerically dispersed GM1 ganglioside molecules (PMID 14613940).
  - forward direction; rate law Michaelis-Menten; recombinant; pH 5.6, 37 °C; concentration(2'-(4-Methylumbelliferyl)-alpha-D-N-acetylneuraminic acid) 0 to 0.0005 M, Vmax 0.0007933 mol s^-1 g^-1, concentration(unknown compound) 0.0002 mg/ml, Km(2'-(4-Methylumbelliferyl)-alpha-D-N-acetylneuraminic acid) 0.00044 M
  - forward direction; rate law Michaelis-Menten; recombinant; pH 7, 37 °C; Km(2'-(4-Methylumbelliferyl)-alpha-D-N-acetylneuraminic acid) 0.00044 M, concentration(2'-(4-Methylumbelliferyl)-alpha-D-N-acetylneuraminic acid) 0 to 0.0005 M, Vmax 0.0002362 mol s^-1 g^-1, concentration(unknown compound) 0.0015 mg/ml
Homo sapiens: exo-alpha-sialidase (EC 3.2.1.18), NEU2 (Q9Y3R4). Source: A nonsynonymous SNP in human cytosolic sialidase in a small Asian population results in reduced enzyme activity: potential link with severe adverse reactions to oseltamivir (PMID 17426694).
  - forward direction; rate law Michaelis-Menten; recombinant; pH 6.5, 37 °C; Km(2'-(4-Methylumbelliferyl)-alpha-D-N-acetylneuraminic acid) 0.002136 M, Vmax/Km(2'-(4-Methylumbelliferyl)-alpha-D-N-acetylneuraminic acid) 0.0001894 mol s^-1 mol^-1, Vmax 4.045e-07 M s^-1, concentration(unknown compound) 0.01 mg/ml, concentration(2'-(4-Methylumbelliferyl)-alpha-D-N-acetylneuraminic acid) 0.0001 to 0.00025 M
  - forward direction; inhibited by Oseltamivir carboxylate; rate law Competitive inhibition; recombinant; pH 6.5, 37 °C; concentration(2'-(4-Methylumbelliferyl)-alpha-D-N-acetylneuraminic acid) 0.0001 to 0.00025 M, Ki(Oseltamivir carboxylate) 0.000432 M, concentration(Oseltamivir carboxylate) 0 to 0.00067 M, concentration(unknown compound) 0.01 mg/ml
  - forward direction
  - forward direction; inhibited by Oseltamivir carboxylate
Homo sapiens: exo-alpha-sialidase (EC 3.2.1.18), NEU2 (Q9Y3R4). Source: Limited inhibitory effects of oseltamivir and zanamivir on human sialidases (PMID 18694948).
  - forward direction; tissue brain; inhibited by Zanamivir
  - forward direction; tissue brain; inhibited by 2-Deoxy-2,3-dehydro-N-acetylneuraminic acid
  - forward direction; tissue brain; recombinant; pH 5.5, 37 °C; Km(2'-(4-Methylumbelliferyl)-alpha-D-N-acetylneuraminic acid) 0.001795 ± 0.000272 M, concentration(2'-(4-Methylumbelliferyl)-alpha-D-N-acetylneuraminic acid) 0 to 0.0004 M
  - forward direction; tissue brain; inhibited by Oseltamivir carboxylate; rate law Competitive inhibition; recombinant; pH 5.5, 37 °C; concentration(2'-(4-Methylumbelliferyl)-alpha-D-N-acetylneuraminic acid) 0 to 0.0004 M, Ki(Oseltamivir carboxylate) 0.006032 ± 0.002183 M
  - forward direction; tissue brain; inhibited by Zanamivir; rate law Competitive inhibition; recombinant; pH 5.5, 37 °C; concentration(2'-(4-Methylumbelliferyl)-alpha-D-N-acetylneuraminic acid) 0 to 0.0004 M, Ki(Zanamivir) 1.29e-05 ± 7e-08 M
  - forward direction; tissue brain; inhibited by Oseltamivir carboxylate; rate law Competitive inhibition; recombinant; pH 5.5, 37 °C; concentration(Oseltamivir carboxylate) 0 to 0.006 M, Ki(Oseltamivir carboxylate) 0.008373 ± 0.001491 M, concentration(2'-(4-Methylumbelliferyl)-alpha-D-N-acetylneuraminic acid) 0 to 0.003 M
  - forward direction; tissue brain; inhibited by Zanamivir; rate law Competitive inhibition; recombinant; pH 5.5, 37 °C; concentration(2'-(4-Methylumbelliferyl)-alpha-D-N-acetylneuraminic acid) 0 to 0.005 M, Ki(Zanamivir) 1.12e-05 ± 8.9e-07 M, concentration(Zanamivir) 0 to 3e-05 M
  - forward direction; tissue brain; recombinant; pH 5.5, 37 °C; Km(2'-(4-Methylumbelliferyl)-alpha-D-N-acetylneuraminic acid) 0.001865 ± 0.000285 M, concentration(2'-(4-Methylumbelliferyl)-alpha-D-N-acetylneuraminic acid) 0 to 0.0004 M, kcat 22.92 ± 8 s^-1

Reaction: H2O + 2'-(4-Methylumbelliferyl)-alpha-D-N-acetylneuraminic acid <-> N-Acetylneuraminate + 4-Methylumbelliferone (SABIO-RK)
MetaNetX Reaction: MNXR133919